Icmt (MGI:MGI:1888594)
Organism: Mus musculus
Type: Gene Ontology causal activity model

Annotated activities:
- Icmt has cAMP response element binding protein binding [mutant phenotype: PMID 14966563]
- Icmt acts causally upstream of or within regulation of protein localization [mutant phenotype: PMID 23686339]
- Icmt acts causally upstream of or within in utero embryonic development [mutant phenotype: PMID 11121396, PMID 12105862]
- Icmt acts causally upstream of or within multicellular organism growth [genetic interaction, mutant phenotype: PMID 11121396, PMID 23686339]
- Icmt acts causally upstream of or within regulation of cellular senescence [genetic interaction: PMID 23686339]
- Icmt acts causally upstream of or within bone mineralization [genetic interaction: PMID 23686339]
- Icmt acts causally upstream of or within intracellular protein localization [mutant phenotype: PMID 10747846]
- Icmt acts causally upstream of or within determination of adult lifespan [genetic interaction: PMID 23686339]
- Icmt acts causally upstream of or within regulation of Ras protein signal transduction [genetic interaction: PMID 14966563]
- Icmt acts causally upstream of or within positive regulation of cell population proliferation [mutant phenotype: PMID 14966563]
- Icmt acts causally upstream of or within C-terminal protein methylation [mutant phenotype: PMID 10747846]
- Icmt acts causally upstream of or within TOR signaling [mutant phenotype: PMID 23686339]
- Icmt acts causally upstream of or within liver development (results in development of liver) [mutant phenotype: PMID 12105862]
- Icmt acts causally upstream of or within neuromuscular process [genetic interaction: PMID 23686339]
- Icmt has protein C-terminal S-isoprenylcysteine carboxyl O-methyltransferase activity; input Rab3d; occurs in fibroblast [mutant phenotype: PMID 11121396]
- Icmt has protein C-terminal S-isoprenylcysteine carboxyl O-methyltransferase activity; occurs in epiblast cell [mutant phenotype: PMID 10747846]
Other statements:
- Icmt (located in endoplasmic reticulum) [sequence orthology: GO_REF:0000008]